aminomalonyl-[L-seryl-carrier protein ClbE] (cpd48591) in ModelSEED biochemistry

formula C17H29N4O11PR2S, charge 0; SMILES *[NH2+][C@@H](COP(=O)([O-])OCC(C)(C)[C@@H](O)C(=O)NCCC(=O)NCCSC(=O)[C@@H]([NH3+])C(=O)[O-])C(*)=O

MetaCyc Aminomalonyl-ClbE

Formed in:
- H2O + FAD + L-3-oxoalanyl-[L-seryl-carrier protein ClbE] <=> FADH2 + aminomalonyl-[L-seryl-carrier protein ClbE] (rxn57980)
Consumed in:
- apo-ACP + aminomalonyl-[L-seryl-carrier protein ClbE] <=> [ClbG aminomalonyltransferase]-aminomalonyl-L-serine + a holo-[L-seryl-carrier protein ClbE] (rxn57473)